Pathway figure: Models in Which CHALf Acting through ERf Receptors in a Pathway Inhibited by TMM Can Explain Observed Phenotypes.(A) Model for CHALf and EPF1/2 interactions with TMM and ERf receptors in different regions of wild-type and tmm seedlings
Paper: Generation of Signaling Specificity in Arabidopsis by Spatially Restricted Buffering of Ligand–Receptor Interactions. Emily B. Abrash, et al. Plant Cell. 2011 Aug;23(8):2864-2879. PMC3180797, F6

Caption: Models in Which CHALf Acting through ERf Receptors in a Pathway Inhibited by TMM Can Explain Observed Phenotypes.(A) Model for CHALf and EPF1/2 interactions with TMM and ERf receptors in different regions of wild-type and tmm seedlings. Arrows represent positive influences on signaling or developmental processes; T-bars represent negative influences. Grayed-out elements are inactive or not present in a particular organ or genotype. The positive regulator of stomatal development EPFL9/STOMAGEN also requires TMM for activity, but for simplicity, is not shown here. The left half of the seedling depicts the wild type (TMM+). In both the cotyledon and hypocotyl, stomatal lineage ligands EPF1/2 signal through ERf and TMM receptors to inhibit stomatal development for proper patterning. CHALf ligands in the hypocotyl do not influence stomatal patterning due to the presence of TMM, which dampens CHALf signaling. The right half of the seedling depicts the tmm mutant: Without TMM, EPF1/2 do not inhibit stomatal development, leading to the formation of stomatal clusters in cotyledons. The opposite effect is observed in the tmm hypocotyl, however, due to the presence of CHALf ligands in this organ. Without TMM’s dampening effect, CHALf ligands overactivate ERf receptors, resulting in a strong inhibition of stomatal development.(B) Model for TMM compartmentalization of ERf receptor functions in growth and stomatal development in stems. Apoplast-mobile CHALf and EPF1/2 ligands can encounter ERf receptors both in the stomatal lineage and in nonstomatal cells, such as the inner tissues. TMM, which is present only in the stomatal lineage, differentially regulates these two ligand classes. Thus, CHALf signaling does not affect stomatal development because it is dampened by TMM, while EPF1/2 signaling does not affect growth because it is potentiated by TMM. Arrows represent positive influences on signaling pathways or developmental processes; T-bars represent negative influences. Grayed-out elements represent inactive pathways.
